benzo(a)pyrene-3,6-quinol
Rattus norvegicus, Comparative Toxicogenomics Database, MeSH C054191

Interactions in context:
- UGT1A1 protein results in increased glucuronidation of benzo(a)pyrene-3,6-quinol (PMID 1435739)
